Pathway figure: Wnt signaling pathway members: Central to this pathway is a multiprotein scaffold composed of adenomatous polyposis coli (APC), glycogen synthase kinase (GSK)–3B, axin and the transcriptional cofactor Beta-catenin
Paper: Epigenetic alterations of the Wnt signaling pathway in cancer: a mini review. Ljiljana Serman, et al. Bosn J Basic Med Sci. 2014 Nov;14(4):191-194. PMC4333971, FIGURE 1

Caption: Wnt signaling pathway members: Central to this pathway is a multiprotein scaffold composed of adenomatous polyposis coli (APC), glycogen synthase kinase (GSK)–3β, axin and the transcriptional cofactor β-catenin. Fz – Frizzled receptor.
